calpain inhibitor 2
Homo sapiens, Comparative Toxicogenomics Database, MeSH C069861

Interactions in context:
- calpain inhibitor 2 inhibits the reaction [celastrol results in increased degradation of AR protein] (PMID 18726991)
- calpain inhibitor 2 inhibits the reaction [Etoposide results in increased degradation of AR protein] (PMID 18726991)
- calpain inhibitor 2 inhibits the reaction [Arsenic Trioxide results in increased degradation of and affects the localization of CDH5 protein] (PMID 31274337)
- calpain inhibitor 2 promotes the reaction [lumacaftor binds to and affects the folding of CFTR protein mutant form] (PMID 31324722)

Effects on cell and tissue processes:
- calpain inhibitor 2 promotes the reaction [2-(4-iodo-2,5-dimethoxyphenyl)-N-(2-methoxybenzyl)ethanamine results in decreased cellular metabolic process], in Neurons, Cell Line, Tumor (PMID 39956257)
- calpain inhibitor 2 promotes the reaction [4-iodo-2,5-dimethoxy-beta-phenethylamine results in decreased cellular metabolic process], in Neurons, Cell Line, Tumor (PMID 39956257)
- calpain inhibitor 2 inhibits the reaction [Arsenic Trioxide results in decreased morphogenesis of an endothelium], in Human Umbilical Vein Endothelial Cells (PMID 31274337)
- calpain inhibitor 2 inhibits the reaction [Arsenic Trioxide results in increased positive regulation of cysteine-type endopeptidase activity], in Human Umbilical Vein Endothelial Cells (PMID 31274337)
- calpain inhibitor 2 inhibits the reaction [Arsenic Trioxide results in increased positive regulation of protein localization to plasma membrane], in Human Umbilical Vein Endothelial Cells (PMID 31274337)
- calpain inhibitor 2 inhibits the reaction [[Arsenic Trioxide results in increased positive regulation of protein localization to plasma membrane] which affects the localization of CAPN1 protein], in Human Umbilical Vein Endothelial Cells (PMID 31274337)
- calpain inhibitor 2 affects the reaction [Cadmium affects regulation of mitochondrial membrane potential], in U937 Cells (PMID 10970901)
- calpain inhibitor 2 inhibits the reaction [Arsenic Trioxide results in increased transepithelial transport], in Human Umbilical Vein Endothelial Cells (PMID 31274337)
